iAM_Pk459: TCA cycle
Organism: Plasmodium knowlesi strain H
2 reactions and 1 gene.
The model file names no subsystems; reactions are grouped by the subsystem or pathway that their identifiers have in BiGG, VMH, KEGG or MetaCyc, so a group may be only a fragment of its pathway.

- Cis-Aconitate + H2O <=> Citrate in the mitochondria. Citrate hydro-lyase (cis-aconitate-forming), encoded by PKNH_1259300.
- Cis-Aconitate + H2O <=> Isocitrate in the mitochondria. Isocitrate hydro-lyase (cis-aconitate-forming), encoded by PKNH_1259300.